Currently-known relationships among genes analyzed based on manually curated examination of the published literature within the Ingenuity Pathway Analysis® Knowledge Base
Expression of Metabolic, Tissue Remodeling, Oxidative Stress, and Inflammatory Pathways in Mammary Tissue During Involution in Lactating Dairy Cows. Paola Piantoni, et al. Bioinform Biol Insights. 2010;4:85-97. PMC2964046, Figure 1

Currently-known relationships among genes analyzed based on manually curated examination of the published literature within the Ingenuity Pathway Analysis® Knowledge Base. Upregulated (black background) and downregulated (white background) genes at d 21 relative to the start of 1X d milking (d 1) are shown for comparison. Gray background denotes that expression was not different between the time points.

Candidate Homo sapiens genes, from OCR of the figure and alias matching: S100A10, CSNK2A2, TGFBR1, SAT1, PIGT, HP, ABCG2, FABP3, TGFB1, MTOR, PPARG, DGAT1, BTN1A1, AKT1, CD36, XDH, EEF1A1, PLIN2, IGFBP5, CTSC, ACSL1, IGFBP3, F2R, INSIG1, JAG1, SCAP, SREBF2, DGAT2, MYC, SCD, MUC1, SOD2, ACLY, LTF, MMP2, FASN, LYZ, CSN2, ACACA, TNF, SLC2A1, CAPNS1, THRSP, C3, FSTL3, FADS1, CSN3, LALBA, GPX1
